GIGYF1 (Homo sapiens): relations recorded in Comparative Toxicogenomics Database

GIGYF1 is affected by 17beta-estradiol [PMID 31614463, 32145629]; FR900359 [PMID 37730182]; Lactic Acid [PMID 30851411]; arsenite(3-) [PMID 23974009]; benzo[a]pyrene diol epoxide I [PMID 20018196]; bisphenol A [PMID 31601247]; caffeine [PMID 35688186]; cisplatin [PMID 27594783]; entinostat [PMID 27188386]; gold molecular entity [PMID 34973136]; hexadecanoic acid [PMID 28073184]; ozone [PMID 35430440]; thimerosal [PMID 27188386]; valproic acid [PMID 23527032, 29154799].